SynGO synapse annotation of Arhgap32
Organism: Rattus norvegicus
Type: Gene Ontology causal activity model
Rationale: Figure 2: biochemical fractions of mouse brain homogenate showed RICS (ARHGAP32) was enriched in the PSD. Figure 3: immunoprecipitation of RICS revealed association with β-catenin, N-cadherin, NMDA receptors, and PSD-95. Figure 4: immunofluorescence labeling and confocal imaging showed RICS co-localized with β-catenin, PSD-95, and NMDA-R in cultured rat hippocampal neurons.. Experimental description: Results, Figure 4 legend: "Figure 4. Colocalization of RICS with β-catenin, PSD-95, and NMDA-R in cultured rat hippocampal neurons" antibody: "Antibodies to RICS were prepared by immunizing rabbits with peptides containing amino acids 670-735, 933-1009, 1518-1577 and 1675-1738, respectively. Antibodies were purified by affinity chromatography using columns to which the antigens used for immunization had been linked." The canonical sequence for human RICS in uniprot "A7KAX9-1" is not the same as the sequence described in this paper in Figure 1: "Human RICS is a 1738-amino acid protein that contains a RhoGAP domain and three proline-rich motifs". This is uniprot accession "A7KAX9-2". The respective Rat protein is not so well annotated in uniprot at the moment and lacks this isoform. For this annotation, we selected uniprot accession F1MAK3 that is the same gene but perhaps not the exact same sequence that was targeted by antibodies in this paper.

Annotated activities:
1. activity of Arhgap32 [cell fractionation, cell-based assay, confocal microscopy, direct assay, immunodetection assay, qualitative western immunoblotting: PMID 12531901]
   occurs in: postsynaptic density (part of glutamatergic synapse (part of hippocampal formation)) [PMID 12531901]

Gene products: Arhgap32